MNXR123626: cis,cis-delta7,19-3-oxo-C38:2-[acyl-carrier protein] synthase

Reaction: O-[S-(5Z,17Z-hexatriacontadienoylpantetheine)-4'-phosphoryl]-L-serine residue + H(+) + a malonyl-[acp] = O-[S-3-oxo-(7Z,19Z-octatriacontadienoylpantetheine)-4'-phosphoryl]-L-serine residue + CO2 + a soluble [acyl-carrier protein]
Mass and charge balanced.
Compounds:
- O-[S-(5Z,17Z-hexatriacontadienoylpantetheine)-4'-phosphoryl]-L-serine residue (MNXM11048; chebi:87881), C50H91N3O9PS*2, charge -1, SMILES [*]N[C@@H](COP(=O)([O-])OCC(C)(C)[C@@H](O)C(=O)NCCC(=O)NCCSC(=O)CCC/C=C\CCCCCCCCCC/C=C\CCCCCCCCCCCCCCCCCC)C([*])=O
- H(+) (MNXM1; mnx:PROTON), H, charge 1, SMILES [H+]
- a malonyl-[acp] (MNXM731939; metacycM:MALONYL-ACP), C17H26N3O11PS*2, charge -2, SMILES [*]N[C@@H](COP(=O)([O-])OCC(C)(C)[C@@H](O)C(=O)NCCC(=O)NCCSC(=O)CC(=O)[O-])C([*])=O
- O-[S-3-oxo-(7Z,19Z-octatriacontadienoylpantetheine)-4'-phosphoryl]-L-serine residue (MNXM11053; chebi:87882), C52H93N3O10PS*2, charge -1, SMILES [*]N[C@@H](COP(=O)([O-])OCC(C)(C)[C@@H](O)C(=O)NCCC(=O)NCCSC(=O)CC(=O)CCC/C=C\CCCCCCCCCC/C=C\CCCCCCCCCCCCCCCCCC)C([*])=O
- CO2 (MNXM13; chebi:16526), CO2, charge 0, SMILES O=C=O
- a soluble [acyl-carrier protein] (MNXM740695; metacycM:ACP), C14H25N3O8PS*2, charge -1, SMILES [*]N[C@@H](COP(=O)([O-])OCC(C)(C)[C@@H](O)C(=O)NCCC(=O)NCCS)C([*])=O
EC numbers: 2.3.1.294 (meromycolic acid 3-oxoacyl-(acyl carrier protein) synthase II)

The same reaction in each source database:
- MetaCyc RXN1G-89 (cis,cis-delta7,19-3-oxo-C38:2-[acyl-carrier protein] synthase): a cis,cis-delta5,17-C36:2-[acp] + a malonyl-[acp] + H+ => a cis,cis-delta7,19-3-oxo-C38:2-[acp] + a soluble [acyl-carrier protein] + CO2
